Butamben picrate (USAN)
KEGG drug D03183

Properties
- Formula: (C11H15NO2)2. C6H3N3O7
- Exact mass: 615.2177
- Mol weight: 615.59

Efficacy
- Anesthetic (local)

Comment
- Chemical structure group: DG02875

Cross-references
- CAS: 577-48-0
- PubChem: 17397337
- ChEBI: 86300
- LigandBox: D03183
- NIKKAJI: J98.375F
